A KEGG BRITE hierarchy

[Mitochondrial DNA transcription, translation, and replication factors]
Mitochondrial DNA-encoded proteins
  Mitochondrial respiratory chain complex I
    K03878 ND1; NADH-ubiquinone oxidoreductase chain 1 [EC:7.1.1.2]
    K03879 ND2; NADH-ubiquinone oxidoreductase chain 2 [EC:7.1.1.2]
    K03880 ND3; NADH-ubiquinone oxidoreductase chain 3 [EC:7.1.1.2]
    K03881 ND4; NADH-ubiquinone oxidoreductase chain 4 [EC:7.1.1.2]
    K03882 ND4L; NADH-ubiquinone oxidoreductase chain 4L [EC:7.1.1.2]
    K03883 ND5; NADH-ubiquinone oxidoreductase chain 5 [EC:7.1.1.2]
    K03884 ND6; NADH-ubiquinone oxidoreductase chain 6 [EC:7.1.1.2]
  Mitochondrial respiratory chain complex III
    K00412 CYTB, petB; ubiquinol-cytochrome c reductase cytochrome b subunit
  Cytochrome c oxidase
    K02256 COX1; cytochrome c oxidase subunit 1 [EC:7.1.1.9]
    K02261 COX2; cytochrome c oxidase subunit 2
    K02262 COX3; cytochrome c oxidase subunit 3
  F-type ATPase
    K02125 ATPeF08, MTATP8, ATP8; F-type H+-transporting ATPase subunit 8
    K02126 ATPeF0A, MTATP6, ATP6; F-type H+-transporting ATPase subunit a
Mitochondrial transcription and translation factors
  Mitochondrial RNA polymerase
    K10908 POLRMT, RPO41; DNA-directed RNA polymerase, mitochondrial [EC:2.7.7.6]
  Mitochondrial transcription factors
    K11830 TFAM, MTTFA; transcription factor A, mitochondrial
    K15266 TFB1M; dimethyladenosine transferase 1, mitochondrial [EC:2.1.1.-]
    K17653 TFB2M; dimethyladenosine transferase 2, mitochondrial [EC:2.1.1.-]
    K29061 ATFS1; stress activated transcription factor atfs-1
  Mitochondrial translation factors
    K02519 infB, MTIF2; translation initiation factor IF-2
    K02520 infC, MTIF3; translation initiation factor IF-3
    K02357 tsf, TSFM; elongation factor Ts
    K02358 tuf, TUFM; elongation factor Tu
    K02355 fusA, GFM, EFG; elongation factor G
    K15031 MTERF; mitochondrial transcription termination factor family protein
    K21594 GUF1; translation factor GUF1, mitochondrial [EC:3.6.5.-]
  RNase MRP
    K01164 POP1; ribonuclease P/MRP protein subunit POP1 [EC:3.1.26.5]
    K14522 POP3; ribonuclease P/MRP protein subunit POP3 [EC:3.1.26.5]
    K03538 POP4, RPP29; ribonuclease P protein subunit POP4 [EC:3.1.26.5]
    K03537 POP5; ribonuclease P/MRP protein subunit POP5 [EC:3.1.26.5]
    K14524 POP6; ribonuclease P/MRP protein subunit POP6 [EC:3.1.26.5]
    K14526 POP7, RPP2; ribonuclease P/MRP protein subunit POP7 [EC:3.1.26.5]
    K14528 POP8; ribonuclease P/MRP protein subunit POP8 [EC:3.1.26.5]
    K03539 RPP1, RPP30; ribonuclease P/MRP protein subunit RPP1 [EC:3.1.26.5]
    K14527 RPP20, POP7; ribonuclease P/MRP protein subunit RPP20 [EC:3.1.26.5]
    K14525 RPP25; ribonucleases P/MRP protein subunit RPP25 [EC:3.1.26.5]
    K14523 RPP38; ribonucleases P/MRP protein subunit RPP38 [EC:3.1.26.5]
    K14530 RPP40; ribonucleases P/MRP protein subunit RPP40 [EC:3.1.26.5]
    K14531 SNM1; ribonuclease MRP protein subunit SNM1
  Mitochondrial ribonuclease P
    K17654 TRMT10C, MRPP1; mitochondrial ribonuclease P protein 1 [EC:2.1.1.-]
    K08683 HSD17B10; 3-hydroxyacyl-CoA dehydrogenase / 3-hydroxy-2-methylbutyryl-CoA dehydrogenase [EC:1.1.1.35 1.1.1.178]
    K17655 MRPP3; mitochondrial ribonuclease P protein 3
    K14533 RPM2; ribonuclease P protein component, mitochondrial [EC:3.1.26.5]
  Other mitochondrial DNA transcription and translation factors
    K17656 MSS51; mitochondrial splicing suppressor protein 51
    K17657 MRS1; mitochondrial RNA-splicing protein MRS1
    K17658 TEFM; transcription elongation factor, mitochondrial
    K17710 PTCD1; pentatricopeptide repeat domain-containing protein 1
    K17711 PTCD2; pentatricopeptide repeat domain-containing protein 2
    K17659 PTCD3, MRPS39; pentatricopeptide repeat domain-containing protein 3 (small subunit ribosomal protein S39)
    K13185 DHX30; ATP-dependent RNA helicase DHX30 [EC:5.6.2.6]
    K17660 CBP1; cytochrome b pre-mRNA-processing protein 1
    K17661 CBP2; cytochrome b pre-mRNA-processing protein 2
    K17662 CBP3, UQCC; cytochrome b pre-mRNA-processing protein 3
    K17663 CBP6; cytochrome b pre-mRNA-processing protein 6
    K17664 CBS1; cytochrome b translational activator protein CBS1, mitochondrial
    K17665 CBS2; cytochrome b translational activator protein CBS2, mitochondrial
    K17666 PET54; protein PET54, mitochondrial
    K17667 PET111; protein PET111, mitochondrial
    K17668 PET122; protein PET122, mitochondrial
    K17669 PET309; pentatricopeptide repeat-containing protein PET309
    K17670 PET494; COX3 mRNA-specific translational activator PET494
    K17671 AEP1; ATPase expression protein 1, mitochondrial
    K17672 AEP2; ATPase expression protein 2, mitochondrial
    K18155 AEP3; ATPase expression protein 3, mitochondrial
    K18798 AFG1, LACE1; peroxisome-assembly ATPase [EC:3.6.4.7]
    K17673 ATP22; mitochondrial translation factor ATP22
    K18156 ATP23, XRCC6BP1; mitochondrial inner membrane protease ATP23 [EC:3.4.24.-]
    K17674 SOV1; protein SOV1, mitochondrial
    K17675 SUPV3L1, SUV3; ATP-dependent RNA helicase SUPV3L1/SUV3 [EC:5.6.2.6]
    K19782 DSS1, MSU1; exoribonuclease II, mitochondrial [EC:3.1.13.1]
    K16639 LACTB2; endoribonuclease LACTB2 [EC:3.1.27.-]
    K05863 SLC25A4S, ANT; solute carrier family 25 (mitochondrial adenine nucleotide translocator), member 4/5/6/31
    K15113 SLC25A28_37, MFRN; solute carrier family 25 (mitochondrial iron transporter), member 28/37
    K25803 MALSU1; mitochondrial assembly of ribosomal large subunit protein 1
    K03595 era, ERAL1; GTPase
    K01866 YARS, tyrS; tyrosyl-tRNA synthetase [EC:6.1.1.1]
    K01869 LARS, leuS; leucyl-tRNA synthetase [EC:6.1.1.4]
    K01876 DARS2, aspS; aspartyl-tRNA synthetase [EC:6.1.1.12]
    K01880 GARS, glyS1; glycyl-tRNA synthetase [EC:6.1.1.14]
    K01887 RARS, argS; arginyl-tRNA synthetase [EC:6.1.1.19]
    K02433 gatA, QRSL1; aspartyl-tRNA(Asn)/glutamyl-tRNA(Gln) amidotransferase subunit A [EC:6.3.5.6 6.3.5.7]
    K02434 gatB, PET112; aspartyl-tRNA(Asn)/glutamyl-tRNA(Gln) amidotransferase subunit B [EC:6.3.5.6 6.3.5.7]
    K02435 gatC, GATC; aspartyl-tRNA(Asn)/glutamyl-tRNA(Gln) amidotransferase subunit C [EC:6.3.5.6 6.3.5.7]
    K18060 MTPAP; poly(A) RNA polymerase, mitochondrial [EC:2.7.7.19]
    K19612 PDE12; 2',5'-phosphodiesterase [EC:3.1.13.4 3.1.4.-]
    K19828 MTG1; mitochondrial GTPase 1
    K19832 NOA1; nitric oxide-associated protein 1
    K13427 NOA1; nitric oxide-associated protein 1, plant
    K21969 NSUN3; tRNA (cytosine34-C5)-methyltransferase [EC:2.1.1.-]
    K21970 NSUN4; 5-methylcytosine rRNA methyltransferase NSUN4 [EC:2.1.1.-]
    K15452 PUS2; mitochondrial tRNA pseudouridine27/28 synthase [EC:5.4.99.44]
    K22537 RPUSD3; mitochondrial RNA pseudouridine synthase RPUSD3 [EC:5.4.99.-]
    K22538 RPUSD4; mitochondrial RNA pseudouridine synthase RPUSD4 [EC:5.4.99.-]
    K23495 RCC1L; RCC1-like G exchanging factor-like protein
    K23496 NGRN; neugrin
    K23497 TRUB2; mitochondrial mRNA pseudouridine synthase TRUB2 [EC:5.4.99.-]
    K27754 FASTKD1; FAST kinase domain-containing protein 1
    K18190 FASTKD2; FAST kinase domain-containing protein 2
    K27755 FASTKD3; FAST kinase domain-containing protein 3
    K27756 TBRG4, FASTKD4; FAST kinase domain-containing protein 4
    K27757 FASTKD5; FAST kinase domain-containing protein 5
    K23498 COXPD7; peptide chain release factor
    K23499 RMND1; required for meiotic nuclear division protein 1
    K24984 GRSF1; G-rich sequence factor 1
    K25876 METTL15; 12S rRNA N4-methylcytidine (m4C) methyltransferase [EC:2.1.1.-]
    K25877 MYG1; MYG1 exonuclease [EC:3.1.-.-]
    K26186 MTRES1; mitochondrial transcription rescue factor 1
    K29239 RH9_53; DEAD-box ATP-dependent RNA helicase 9/53, mitochondrial [EC:5.6.2.7]
    K29240 RH22; DEAD-box ATP-dependent RNA helicase 22 [EC:5.6.2.7]
    K29241 SAG21, LEA5; protein senescence-associated gene 21, mitochondrial
    K29266 ABO5; ABA overly-sensitive 5
    K29267 CCM1; mitochondrial 15S rRNA processing factor CCM1
Mitochondrial DNA replication factors
  Mitochondrial DNA polymerase
    K02332 POLG; DNA polymerase gamma 1 [EC:2.7.7.7]
    K02333 POLG2; DNA polymerase gamma 2
    K22761 PRIMPOL; DNA-directed primase/polymerase protein [EC:2.7.7.102 2.7.7.7]
  Mitochondrial DNA maintenance factors
    K17676 CCE1; cruciform cutting endonuclease 1 [EC:3.1.21.10]
    K01173 ENDOG; endonuclease G, mitochondrial
    K19465 MGME1, DDK1; mitochondrial genome maintenance exonuclease 1 [EC:3.1.-.-]
    K15050 EXOG; nuclease EXOG, mitochondrial
    K17677 IRC3; ATP-dependent helicase IRC3 [EC:5.6.2.-]
    K17678 MRH4; ATP-dependent RNA helicase MRH4, mitochondrial [EC:5.6.2.7]
    K17679 MSS116; ATP-dependent RNA helicase MSS116, mitochondrial [EC:5.6.2.7]
    K17680 TWNK, PEO1; twinkle mtDNA helicase [EC:5.6.2.3]
    K15255 PIF1; ATP-dependent DNA helicase PIF1 [EC:5.6.2.3]
    K19781 HMI1; ATP-dependent DNA helicase HMI1, mitochondrial [EC:5.6.2.4]
  Other Mitochondrial DNA replication factors
    K03111 ssb; single-strand DNA-binding protein
    K17681 ATAD3A_B; ATPase family AAA domain-containing protein 3A/B
    K17682 MNF1; mitochondrial nucleoid factor 1
    K27759 MTNAP1; mitochondrial nucleoid-associated protein 1
    K27758 GIMAP1_3_5; GTPase IMAP family member 1/3/5

[Mitochondrial protein import machinery]
Endoplasmic reticulum membrane and cytosol
  ER-mitochondria encounter structure (ERMES) complex
    K17764 MMM1; maintenance of mitochondrial morphology protein 1
    K17765 MDM12; mitochondrial distribution and morphology protein 12
    K17774 MDM10; mitochondrial distribution and morphology protein 10
    K17775 MDM34, MMM2; mitochondrial distribution and morphology protein 34
  Other ER-memrane and cytosol factors
    K09503 DNAJA2; DnaJ homolog subfamily A member 2
    K17766 TOM34; mitochondrial import receptor subunit TOM34
    K07870 RHOT1, ARHT1; mitochondrial Rho GTPase 1 [EC:3.6.5.-]
    K03283 HSPA1_6_8; heat shock 70kDa protein 1/6/8
    K17767 AIP, XAP2; AH receptor-interacting protein
    K28235 FATE1; fetal and adult testis-expressed transcript protein
Outer membrane
  Transporter outer membrane (TOM) complex
    K17773 TOM5; mitochondrial import receptor subunit TOM5
    K17772 TOM6; mitochondrial import receptor subunit TOM6
    K17771 TOM7; mitochondrial import receptor subunit TOM7
    K17770 TOM20; mitochondrial import receptor subunit TOM20
    K17769 TOM22; mitochondrial import receptor subunit TOM22
    K11518 TOM40; mitochondrial import receptor subunit TOM40
    K17768 TOM70; mitochondrial import receptor subunit TOM70
    K28405 TOM5; mitochondrial import receptor subunit TOM5, plant
    K28406 TOM6; mitochondrial import receptor subunit TOM6, plant
    K28407 TOM20; mitochondrial import receptor subunit TOM20, plant
  TOB/SAM complex
    K07277 SAM50, TOB55, bamA; outer membrane protein insertion porin family
    K17714 SAM37, TOM37; sorting and assembly machinery component 37
    K17715 SAM35, TOM38; sorting and assembly machinery component 35
  MIM complex
    K28711 MIM1; mitochondrial import protein 1
    K28712 MIM2; mitochondrial import protein 2
  Porin
    K05862 VDAC1; voltage-dependent anion channel protein 1
    K15040 VDAC2; voltage-dependent anion channel protein 2
    K15041 VDAC3; voltage-dependent anion channel protein 3
  Other outer membrane factor
    K17776 MTX; metaxin
    K25838 MYO19; myosin XIX
    K26187 ARMCX1; armadillo repeat-containing X-linked protein 1
    K26188 ARMCX2; armadillo repeat-containing X-linked protein 2
    K26189 ARMCX3; armadillo repeat-containing X-linked protein 3
    K26190 ARMCX6; armadillo repeat-containing X-linked protein 6
    K27318 MTARC; mitochondrial amidoxime-reducing component [EC:1.7.-.-]
Inter membrane space
  Transporter inner membrane (TIM) 9/10 complex
    K17777 TIM9; mitochondrial import inner membrane translocase subunit TIM9
    K17778 TIM10; mitochondrial import inner membrane translocase subunit TIM10
    K17779 TIM10B; mitochondrial import inner membrane translocase subunit TIM10B
  TIM8/13 complex
    K17780 TIM8; mitochondrial import inner membrane translocase subunit TIM8
    K17781 TIM13; mitochondrial import inner membrane translocase subunit TIM13
  Mitochondrial intermembrane space assembly (MIA) complex
    K17782 MIA40, CHCHD4; mitochondrial intermembrane space import and assembly protein 40
    K17783 ERV1, GFER, ALR; mitochondrial FAD-linked sulfhydryl oxidase [EC:1.8.3.2]
Inner mambrane
  MICOS complex
    K17784 MICOS10, MINOS1, MIC10; MICOS complex subunit MIC10
    K17785 IMMT, MIC60; MICOS complex subunit MIC60
    K24624 MICOS13; MICOS complex subunit MIC13
    K17563 CHCHD3; MICOS complex subunit MIC19
    K17564 CHCHD6; MICOS complex subunit MIC25
    K24625 APOO; MICOS complex subunit MIC26
    K24626 APOOL; MICOS complex subunit MIC27
  MICOS complex (yeast)
    K17784 MICOS10, MINOS1, MIC10; MICOS complex subunit MIC10
    K17785 IMMT, MIC60; MICOS complex subunit MIC60
    K17787 MIC12; MICOS complex subunit MIC12
    K17788 MIC19; MICOS complex subunit MIC19
    K17786 MIC26; MICOS complex subunit MIC26
    K17789 MIC27; MICOS complex subunit MIC27
  TIM22 complex
    K17790 TIM22; mitochondrial import inner membrane translocase subunit TIM22
    K17791 TIM18; mitochondrial import inner membrane translocase subunit TIM18
    K17792 TIM54; mitochondrial import inner membrane translocase subunit TIM54
    K17793 TIM12; mitochondrial import inner membrane translocase subunit TIM12
  TIM23 complex
    K17794 TIM23; mitochondrial import inner membrane translocase subunit TIM23
    K17795 TIM17; mitochondrial import inner membrane translocase subunit TIM17
    K17796 TIM21; mitochondrial import inner membrane translocase subunit TIM21
    K17496 TIM50; mitochondrial import inner membrane translocase subunit TIM50
  Mitochondrial calcium uniporter complex
    K20858 MCU; calcium uniporter protein, mitochondrial
    K22827 MICU1; calcium uptake protein 1, mitochondrial
    K22828 MICU2; calcium uptake protein 2, mitochondrial
    K22829 MCUB; calcium uniporter regulatory subunit MCUb, mitochondrial
    K22830 SMDT1, EMRE; essential MCU regulator, mitochondrial
    K22137 MCUR1; mitochondrial calcium uniporter regulator 1
  Other inner membrane factors
    K17798 MSS2; mitochondrial protein MSS2
    K17799 PNT1; pentamidine resistance factor, mitochondrial
    K17800 LETM1, MDM38, SLC55A1; mitochondrial proton/calcium exchanger protein
    K17801 MBA1; mitochondrial protein MBA1
    K09647 IMP1; mitochondrial inner membrane protease subunit 1 [EC:3.4.21.-]
    K09648 IMP2; mitochondrial inner membrane protease subunit 2 [EC:3.4.21.-]
    K17802 SOM1; mitochondrial inner membrane protease subunit SOM1
    K17803 OMS1; methyltransferase OMS1, mitochondrial [EC:2.1.1.-]
    K18157 TMEM126A; transmembrane protein 126A
    K22138 MPC1; mitochondrial pyruvate carrier 1
    K22139 MPC2; mitochondrial pyruvate carrier 2
    K22759 CHCHD10; coiled-coil-helix-coiled-coil-helix domain-containing protein 10
    K28215 OCIAD1, ASRIJ; OCIA domain-containing protein 1
    K29268 FAM210A, MIMS1; mitochondrial inner membrane scaffold 1
    K29269 FAM210B, MIMS2; mitochondrial inner membrane scaffold 2
Matrix
  MMC/PAM proteins
    K17804 TIM44; mitochondrial import inner membrane translocase subunit TIM44
    K04043 dnaK, HSPA9; molecular chaperone DnaK
    K03687 GRPE; molecular chaperone GrpE
    K09539 DNAJC19; DnaJ homolog subfamily C member 19
    K17805 PAM16, TIM16; mitochondrial import inner membrane translocase subunit TIM16
    K17806 PAM17, TIM23; mitochondrial import inner membrane translocase subunit TIM23
  Other matrix factors
    K01412 PMPCA, MAS2; mitochondrial-processing peptidase subunit alpha [EC:3.4.24.64]
    K17732 PMPCB, MAS1; mitochondrial-processing peptidase subunit beta [EC:3.4.24.64]
    K01410 MIPEP; mitochondrial intermediate peptidase [EC:3.4.24.59]
    K04077 groEL, HSPD1, HSP60, CPN60, ths; chaperonin GroEL [EC:5.6.1.7]
    K04078 groES, HSPE1; chaperonin GroES
    K03686 dnaJ; molecular chaperone DnaJ
    K09504 DNAJA3; DnaJ homolog subfamily A member 3
    K17807 TAM41, MMP37; mitochondrial translocator assembly and maintenance protein 41
    K17808 ZIM17, DNLZ, Tim15; mitochondrial protein import protein ZIM17
    K17725 ETHE1; sulfur dioxygenase [EC:1.13.11.18]
    K17809 POLDIP2; polymerase delta-interacting protein 2

[Mitochondrial quality control factors]
Regulator of mitochondrial biogenesis
  Ubiquitas transcription factors
    K05870 CREB1; cyclic AMP-responsive element-binding protein 1
    K02355 fusA, GFM, EFG; elongation factor G
    K04684 SP1; transcription factor Sp1
    K09201 YY; transcription factor YY
    K09454 GABPB; GA-binding protein transcription factor, beta
    K11830 TFAM, MTTFA; transcription factor A, mitochondrial
  Nuclear respiratory factors
    K11831 NRF1; nuclear respiratory factor 1
    K05638 NFE2L2, NRF2; nuclear factor erythroid 2-related factor 2
    K14739 MT1_2; metallothionein 1/2
    K14740 MT3; metallothionein 3
    K14741 MT4; metallothionein 4
  Coactivators
    K07202 PPARGC1A, PGC1A; alpha peroxisome proliferator-activated receptor gamma coactivator 1-alpha
    K17962 PPARGC1B, PGC1B; peroxisome proliferator-activated receptor gamma coactivator 1-beta
    K17963 PPRC1, PRC; peroxisome proliferator-activated receptor gamma coactivator-related protein 1
    K15309 CRTC1, TORC1; CREB-regulated transcription coactivator 1
    K04498 EP300, CREBBP, KAT3; E1A/CREB-binding protein [EC:2.3.1.48]
  Proteins involved in Fe-S cluster biogenesis
    K04487 iscS, NFS1; cysteine desulfurase [EC:2.8.1.7]
    K22068 ISCU; iron-sulfur cluster assembly enzyme ISCU, mitochondrial
    K22069 LYRM4; LYR motif-containing protein 4
    K19054 FXN; frataxin [EC:1.16.3.1]
    K22070 FDX1, ADX; ferredoxin-1, mitochondrial
    K22071 FDX2; ferredoxin-2, mitochondrial
    K18914 FDXR; adrenodoxin-NADP+ reductase [EC:1.18.1.6]
    K04043 dnaK, HSPA9; molecular chaperone DnaK
    K04082 hscB, HSCB, HSC20; molecular chaperone HscB
    K14001 SIL1, SLS1; nucleotide exchange factor SIL1
    K07390 grxD, GLRX5; monothiol glutaredoxin
    K22063 ISCA1; iron-sulfur cluster assembly 1
    K22072 ISCA2; iron-sulfur cluster assembly 2
    K22073 IBA57; transferase CAF17, mitochondrial [EC:2.1.-.-]
    K22074 NFU1, HIRIP5; NFU1 iron-sulfur cluster scaffold homolog, mitochondrial
    K22066 BOLA1; BolA-like protein 1
    K22075 BOLA3; BolA-like protein 3
    K23500 SFXN1_3; sideroflexin-1/3
    K23501 SFXN2; sideroflexin-2
    K23502 SFXN4; sideroflexin-4
    K23503 SFXN5; sideroflexin-5
  Other regulator of mitochondrial biogenesis
    K08765 CPT1A; carnitine O-palmitoyltransferase 1, liver isoform [EC:2.3.1.21]
    K19523 CPT1B; carnitine O-palmitoyltransferase 1, muscle isoform [EC:2.3.1.21]
    K19524 CPT1C; carnitine O-palmitoyltransferase 1, brain isoform [EC:2.3.1.21]
    K15791 DHKTD1; 2-oxoadipate dehydrogenase E1 component [EC:1.2.4.-]
    K10270 FBXL4; F-box and leucine-rich repeat protein 4
    K14966 HCFC1; host cell factor 1
    K27390 HCFC2; host cell factor 2
    K04533 HD; huntingtin
    K08552 NR3B1, ESRRA; estrogen-related receptor alpha
    K08553 NR3B2, ESRRB; estrogen-related receptor beta
    K08554 NR3B3, ESRRG; estrogen-related receptor gamma
    K17965 NRIP1; nuclear receptor-interacting protein 1
    K07198 PRKAA, AMPK; 5'-AMP-activated protein kinase, catalytic alpha subunit [EC:2.7.11.31]
    K08675 LONP1, PRSS15, PIM1; ATP-dependent Lon protease [EC:3.4.21.53]
    K11411 SIRT1, SIR2L1; NAD-dependent protein deacetylase sirtuin 1 [EC:2.3.1.286]
    K23504 SERAC1; protein SERAC1
    K26537 UXT; protein UXT
    K26738 PERM1; PGC-1 and ERR-induced regulator in muscle protein 1
    K27835 GATD3, ES1; glutamine amidotransferase-like class 1 domain-containing protein 3, mitochondrial
    K28098 TANGO2; transport and Golgi organization protein 2
    K28271 C2ORF69; mitochondrial protein C2orf69
    K28528 ATOS, FAM214; protein Atossa
    K14777 DDX47, RRP3; ATP-dependent RNA helicase DDX47/RRP3 [EC:5.6.2.7]
    K28918 PRR16; protein Largen
    K29035 MTLN; mitoregulin
    K18158 NCA2; nuclear control of ATPase protein 2
    K29242 RH47; DEAD-box ATP-dependent RNA helicase 47, mitochondrial [EC:5.6.2.7]
Mitochondrial respiratory chain complex assembly factors
  Complex-I assembly factors
    K18159 NDUFAF1, CIA30; NADH dehydrogenase [ubiquinone] 1 alpha subcomplex assembly factor 1
    K18160 NDUFAF2; NADH dehydrogenase [ubiquinone] 1 alpha subcomplex assembly factor 2
    K09008 NDUFAF3; NADH dehydrogenase [ubiquinone] 1 alpha subcomplex assembly factor 3
    K18161 NDUFAF4; NADH dehydrogenase [ubiquinone] 1 alpha subcomplex assembly factor 4
    K18162 NDUFAF5; NADH dehydrogenase [ubiquinone] 1 alpha subcomplex assembly factor 5 [EC:2.1.1.-]
    K18163 NDUFAF6; NADH dehydrogenase [ubiquinone] 1 alpha subcomplex assembly factor 6
    K18164 NDUFAF7; NADH dehydrogenase [ubiquinone] 1 alpha subcomplex assembly factor 7
    K24726 NDUFAF8; NADH dehydrogenase [ubiquinone] 1 alpha subcomplex assembly factor 8
    K18165 TMEM126B; complex I assembly factor TMEM126B
    K04405 ECSIT; evolutionarily conserved signaling intermediate in Toll pathway
    K15980 ACAD9; acyl-CoA dehydrogenase family member 9 [EC:1.3.99.-]
    K03593 mrp, NUBPL; ATP-binding protein involved in chromosome partitioning
    K18166 FOXRED1; FAD-dependent oxidoreductase domain-containing protein 1
    K23164 RTN4IP1; reticulon-4-interacting protein 1, mitochondrial
    K23505 TIMMDC1; complex I assembly factor TIMMDC1
  Complex-II assembly factors
    K18167 SDHAF1; succinate dehydrogenase assembly factor 1
    K18168 SDHAF2, SDH5; succinate dehydrogenase assembly factor 2
  Complex-III assembly factors
    K08900 BCS1; mitochondrial chaperone BCS1
    K18169 TTC19; tetratricopeptide repeat protein 19, mitochondrial
    K18170 LYRM7, MZM1; complex III assembly factor LYRM7
    K17662 CBP3, UQCC; cytochrome b pre-mRNA-processing protein 3
    K17682 MNF1; mitochondrial nucleoid factor 1
    K23165 UQCC3; ubiquinol-cytochrome-c reductase complex assembly factor 3
    K27339 UQCC4; ubiquinol-cytochrome c reductase complex assembly factor 4
    K27340 UQCC5, SMIM4; ubiquinol-cytochrome c reductase complex assembly factor 5
    K27341 UQCC6; ubiquinol-cytochrome c reductase complex assembly factor 6
    K27319 STMP1; short transmembrane mitochondrial protein 1
    K29036 OCIAD2; OCIA domain-containing protein 2
  Complex-IV assembly factors
    K18171 CMC1; COX assembly mitochondrial protein 1
    K18172 CMC2; COX assembly mitochondrial protein 2
    K18173 COA1; cytochrome c oxidase assembly factor 1
    K18174 COA2; cytochrome c oxidase assembly factor 2
    K18175 CCDC56, COA3; cytochrome c oxidase assembly factor 3, animal type
    K18176 COA3; cytochrome c oxidase assembly factor 3, fungi type
    K18177 COA4; cytochrome c oxidase assembly factor 4
    K18178 COA5, PET191; cytochrome c oxidase assembly factor 5
    K18179 COA6; cytochrome c oxidase assembly factor 6
    K18180 COA7, SELRC1, RESA1; cytochrome c oxidase assembly factor 7
    K02257 COX10, ctaB, cyoE; heme o synthase [EC:2.5.1.141]
    K02258 COX11, ctaG; cytochrome c oxidase assembly protein subunit 11
    K18181 COX14; cytochrome c oxidase assembly factor 14
    K02259 COX15, ctaA; heme a synthase [EC:1.17.99.9]
    K18182 COX16; cytochrome c oxidase assembly protein subunit 16
    K02260 COX17; cytochrome c oxidase assembly protein subunit 17
    K17797 COX18; mitochondrial inner membrane protein COX18
    K18183 COX19; cytochrome c oxidase assembly protein subunit 19
    K18184 COX20; cytochrome c oxidase assembly protein subunit 20
    K18185 COX23; cytochrome c oxidase assembly protein subunit 23
    K29037 COXFA4L3; cytochrome c oxidase associated subunit FA4L3
    K17801 MBA1; mitochondrial protein MBA1
    K17656 MSS51; mitochondrial splicing suppressor protein 51
    K18186 PET100; protein PET100, animal type
    K18187 PET100F; protein PET100, fungi type
    K18188 PET117; protein PET117
    K03217 yidC, spoIIIJ, OXA1, ccfA; YidC/Oxa1 family membrane protein insertase
    K14998 SURF1, SHY1; surfeit locus 1 family protein
    K07152 SCO1; protein SCO1
    K23755 SCO2; protein SCO2
    K18189 TACO1; translational activator of cytochrome c oxidase 1
    K17964 LRPPRC; leucine-rich PPR motif-containing protein, mitochondrial
    K23506 APOPT1; apoptogenic protein 1
    K27319 STMP1; short transmembrane mitochondrial protein 1
    K27340 UQCC5, SMIM4; ubiquinol-cytochrome c reductase complex assembly factor 5
    K27342 TMEM223; transmembrane protein 223
    K28216 HIGD1A_C, RCF1a; HIG1 domain family member 1A/C, mitochondrial
    K28217 HIGD2A, RCF1b; HIG1 domain family member 2A, mitochondrial
  Complex-V assembly factors
    K07555 ATPeAF1, ATPAF1, ATP11; ATP synthase mitochondrial F1 complex assembly factor 1
    K07556 ATPeAF2, ATPAF2, ATP12; ATP synthase mitochondrial F1 complex assembly factor 2
    K18191 FMC1; ATP synthase assembly factor FMC1, mitochondrial
    K17966 TMEM70; transmembrane protein 70, mitochondrial
    K18192 ATP10; mitochondrial ATPase complex subunit ATP10
    K18193 MP68, MLQ; 6.8 kDa mitochondrial proteolipid
    K18194 USMG5, DAPIT; up-regulated during skeletal muscle growth protein 5
Mitochondrial dynamics
  Fission and Fusion factors
    K21356 MFN1; mitofusin 1 [EC:3.6.5.-]
    K06030 MFN2, FZO1; mitofusin 2 [EC:3.6.5.-]
    K22140 MGM1; dynamin-like GTPase MGM1, mitochondrial
    K17967 UGO1; mitochondrial fusion and transport protein UGO1
    K17079 OPA1; optic atrophy protein 1 [EC:3.6.5.5]
    K23166 OPA3; optic atrophy 3 protein
    K15070 MDM30; mitochondrial distribution and morphology protein 30
    K17968 TRIAP1, MDM35; TRIAP1/MDM35 family protein
    K09650 PARL, PSARL, PCP1; rhomboid-like protein [EC:3.4.21.105]
    K14021 BAK, BAK1; Bcl-2 homologous antagonist/killer
    K02159 BAX; apoptosis regulator BAX
    K17065 DNM1L, DNM1; dynamin 1-like protein [EC:3.6.5.5]
    K17969 FIS1, TTC11, MDV2; mitochondrial fission 1 protein
    K17970 MDV1, FIS2; mitochondrial division protein 1
    K12160 SUMO, SMT3; small ubiquitin-related modifier
    K11248 SH3GLB1; endophilin-B1
    K17885 MTCH; mitochondrial carrier
    K22076 MFF; mitochondrial fission factor
    K22077 GDAP1; ganglioside-induced differentiation-associated protein 1
    K23167 VAT1; synaptic vesicle membrane protein VAT-1 [EC:1.6.5.5]
    K23507 MIEF1_2; mitochondrial dynamics protein MID51/49
    K16862 PLD6; mitochondrial cardiolipin hydrolase [EC:3.1.4.-]
    K27289 MIGA, FAM73; mitoguardin
    K27836 ELM1; mitochondrial fission protein ELM1
  Actin cytoskeleton organization
    K05692 ACTB_G1; actin beta/gamma 1
    K11238 BNI1; cytokinesis protein
    K17971 BNR1; BNI1-related protein 1
    K17945 TPM1_2; tropomyosin, fungi type
    K17972 NAA20, NAT3; N-terminal acetyltransferase B complex catalytic subunit [EC:2.3.1.254]
    K17973 NAA25, MDM20; N-terminal acetyltransferase B complex non-catalytic subunit
  Mitochondrial movement
    K17764 MMM1; maintenance of mitochondrial morphology protein 1
    K17774 MDM10; mitochondrial distribution and morphology protein 10
    K17775 MDM34, MMM2; mitochondrial distribution and morphology protein 34
    K17974 JSN1, PUF1; protein JSN1
    K17944 PUF3; mRNA-binding protein PUF3
    K17080 PHB1; prohibitin 1
    K17081 PHB2; prohibitin 2
    K17975 KTN1; kinectin
  Retention of mitochondria
    K17976 MMR1; mitochondrial MYO2 receptor-related protein 1
    K17065 DNM1L, DNM1; dynamin 1-like protein [EC:3.6.5.5]
    K17977 YPT11; GTP-binding protein YPT11
    K10357 MYO5; myosin V
    K17978 NUM1; nuclear migration protein NUM1
    K04725 XIAP, BIRC4; E3 ubiquitin-protein ligase XIAP [EC:2.3.2.27]
    K10522 DIABLO, SMAC; diablo
    K28104 MME1; mitochondrial magnesium exporter 1
    K28103 MME1; mitochondrial magnesium exporter 1
  Morphogenesis factors
    K17887 SNX25, MDM1; sorting nexin-25
    K17979 MDM31; mitochondrial distribution and morphology protein 31
    K17980 MDM32; mitochondrial distribution and morphology protein 32
    K07870 RHOT1, ARHT1; mitochondrial Rho GTPase 1 [EC:3.6.5.-]
    K17785 IMMT, MIC60; MICOS complex subunit MIC60
    K17981 MTFP1, MTP18; mitochondrial fission process protein 1
    K29121 MISO1; mitochondrial inner membrane subdomain organizer 1
    K17408 DAP3, MRPS29; small subunit ribosomal protein S29
    K29051 DELE1; DAP3-binding cell death enhancer 1
    K23010 OMA1; metalloendopeptidase OMA1, mitochondrial [EC:3.4.24.-]
    K08955 YME1L1, YME1; ATP-dependent metalloprotease [EC:3.4.24.-]
    K29268 FAM210A, MIMS1; mitochondrial inner membrane scaffold 1
    K10591 NEDD4, RSP5; E3 ubiquitin-protein ligase NEDD4 [EC:2.3.2.26]
    K25437 OXR1; oxidation resistance protein 1
    K27320 MSTO1, MST; protein misato
    K27964 PRELID1, UPS1; PRELI domain-containing protein 1, mitochondrial
    K27965 PRELID2; PRELI domain-containing protein 2 mitochondrial
    K27966 PRELID3, UPS2, UPS3; PRELI domain-containing protein 3, mitochondrial
    K28688 TM2D3, amx; TM2 domain-containing protein 3
    K17983 SHE9; sensitive to high expression protein 9, mitochondrial
Mitophagy factors
  Autophagy-related proteins
    K17906 ATG2; autophagy-related protein 2
    K08343 ATG3; ubiquitin-like-conjugating enzyme ATG3
    K08342 ATG4; cysteine protease ATG4 [EC:3.4.22.-]
    K08339 ATG5; autophagy-related protein 5
    K08334 BECN, VPS30, ATG6; beclin
    K08337 ATG7; ubiquitin-like modifier-activating enzyme ATG7
    K08341 GABARAP, ATG8, LC3; GABA(A) receptor-associated protein
    K17907 ATG9; autophagy-related protein 9
    K08338 ATG10; ubiquitin-like-conjugating enzyme ATG10
    K17888 ATG10L, ATG10; ubiquitin-like-conjugating enzyme ATG10
    K08330 ATG11; autophagy-related protein 11
    K08336 ATG12; ubiquitin-like protein ATG12
    K08335 ATG14; autophagy-related protein 14
    K17889 ATG14L, ATG14; beclin 1-associated autophagy-related key regulator
    K17900 ATG15, AUT5; lipase ATG15 [EC:3.1.1.3]
    K08340 ATG16; autophagy-related protein 16
    K17890 ATG16L1; autophagy-related protein 16-1
    K20868 ATG16L2; autophagy-related protein 16-2
    K08329 ATG17; autophagy-related protein 17
    K17908 WIPI1_2, ATG18; autophagy-related protein 18
    K17984 ATG32; autophagy-related protein 32
    K28529 ATG44; mitofissin
    K08332 VAC8; vacuolar protein 8
  Parkin-dependent mechanism factors
    K04556 PARK2; parkin [EC:2.3.2.31]
    K11981 RNF41, NRDP1; E3 ubiquitin-protein ligase NRDP1 [EC:2.3.2.27]
    K19513 CLEC16A; protein CLEC16A
    K05688 PINK1; PTEN induced putative kinase 1 [EC:2.7.11.1]
    K09650 PARL, PSARL, PCP1; rhomboid-like protein [EC:3.4.21.105]
    K14381 SQSTM1; sequestosome 1
    K21347 TAX1BP1; Tax1-binding protein 1
    K21348 CALCOCO2, NDP52; calcium-binding and coiled-coil domain-containing protein 2
    K17985 AMBRA1; activating molecule in BECN1-regulated autophagy protein 1
  Parkin-independent mechanism factors
    K08331 ATG13; autophagy-related protein 13
    K21357 ULK1; serine/threonine-protein kinase ULK1 [EC:2.7.11.1]
    K08269 ULK2, ATG1; serine/threonine-protein kinase ULK2 [EC:2.7.11.1]
    K17589 RB1CC1; RB1-inducible coiled-coil protein 1
    K04079 HSP90A, htpG; molecular chaperone HtpG
    K09554 CDC37; cell division cycle protein 37
    K04678 SMURF; E3 ubiquitin ligase SMURF1/2 [EC:2.3.2.26]
    K15465 BNIP3L; BCL2/adenovirus E1B 19 kDa protein-interacting protein 3-like
    K17986 FUNDC1; FUN14 domain-containing protein 1
  Other mitophagy factors
    K07198 PRKAA, AMPK; 5'-AMP-activated protein kinase, catalytic alpha subunit [EC:2.7.11.31]
    K10435 MAP1LC; microtubule-associated protein 1 light chain
    K17987 NBR1; next to BRCA1 gene 1 protein
    K17988 TECPR1; tectonin beta-propeller repeat-containing protein 1
    K17603 ZFYVE1; zinc finger FYVE domain-containing protein 1
    K02318 COASY; phosphopantetheine adenylyltransferase / dephospho-CoA kinase [EC:2.7.7.3 2.7.1.24]
    K16343 PLA2G6, IPLA2; calcium-independent phospholipase A2 [EC:3.1.1.4]
    K23168 MPAN; protein MPAN
    K24308 FUNDC2; FUN14 domain-containing protein 2

The hierarchy described above: Mitochondrial Biogenesis
KEGG BRITE hierarchy ko03029
